Type: protein
Organism: Homo sapiens

Curated causal relations that act on it:
- 3-isobutyl-1-methyl-7H-xanthine (small molecule) down-regulates the activity of [this protein] by chemical inhibition.
  Evidence (PMID 22014080; Homo sapiens): Until now, very few inhibitors of PDE1 were available for evaluating the contribution of PDE1 in tissue and cell function. Vinpocetine (Ahn et al., 1989) and 8-methoxymethyl-IBMX (Ahn et al., 1997) are common PDE1 inhibitors.

Regulated entity: PDE1A
Identifier: P54750
Protein name: Dual specificity calcium/calmodulin-dependent 3',5'-cyclic nucleotide phosphodiesterase 1A